Organism: Homo sapiens

Regulation collected from pathway and interaction resources:
FOXP3 (Forkhead box protein P3) regulates transcription of [this gene product] [HTRIdb; PMID 20554955]
NR1I2 (Nuclear receptor subfamily 1 group I member 2) induces transcription of [this gene product] [HTRI, HTRIdb, DoRothEA confidence D; PMID 19129222]

Intercellular roles and location: intracellular

Target: MICAL3
Identifier: Q7RTP6
Protein name: [F-actin]-monooxygenase MICAL3